A lipid-related gene of Arabidopsis thaliana (LIPID MAPS Proteome Database).

EC Number: 3.1.1.-
Function: Possesses non-specific lipolytic acyl hydrolase (LAH) activity. Hydrolyzes phospholipids as well as galactolipids. May play a role in disease resistance (By similarity). {ECO:0000250}.
Similarity: Belongs to the patatin family. {ECO:0000305}.
Similarity: Contains 1 patatin domain. {ECO:0000305}.
GO function: hydrolase activity (IEA); transferase activity (IEA)
GO process: defense response (IEA); lipid catabolic process (IEA)
Domains: Acyl transferase/acyl hydrolase/lysophospholipase; Patatin/Phospholipase A2-related

This is AT5G43590, acyl transferase/acyl hydrolase/lysophospholipase-like protein (Arabidopsis thaliana).